Organism: Escherichia coli (strain 55989 / EAEC)

Member: Phospho-N-acetylmuramoyl-pentapeptide-transferase, gene mraY (EC55989_0083), UniProt B7LFV7, EC 2.7.8.13
  UDP-N-acetyl-alpha-D-muramoyl-L-alanyl-gamma-D-glutamyl-meso-2,6-diaminopimeloyl-D-alanyl-D-alanine + di-trans,octa-cis-undecaprenyl phosphate = di-trans,octa-cis-undecaprenyl diphospho-N-acetyl-alpha-D-muramoyl-L-alanyl-D-glutamyl-meso-2,6-diaminopimeloyl-D-alanyl-D-alanine + UMP [RHEA:28386]
  Cofactors: Mg(2+)
  Location: Cell inner membrane; Multi-pass membrane protein
  Evidence for the pathway: by sequence model
Member: Biosynthetic peptidoglycan transglycosylase, gene mtgA (EC55989_3626), UniProt B7LHS1, EC 2.4.99.28
  [GlcNAc-(1->4)-Mur2Ac(oyl-L-Ala-gamma-D-Glu-L-Lys-D-Ala-D-Ala)](n)-di-trans,octa-cis-undecaprenyl diphosphate + beta-D-GlcNAc-(1->4)-Mur2Ac(oyl-L-Ala-gamma-D-Glu-L-Lys-D-Ala-D-Ala)-di-trans,octa-cis-undecaprenyl diphosphate = [GlcNAc-(1->4)-Mur2Ac(oyl-L-Ala-gamma-D-Glu-L-Lys-D-Ala-D-Ala)](n+1)-di-trans,octa-cis-undecaprenyl diphosphate + di-trans,octa-cis-undecaprenyl diphosphate + H(+) [RHEA:23708]
  Location: Cell inner membrane; Single-pass membrane protein
  Evidence for the pathway: by sequence model
Member: UDP-N-acetylglucosamine 1-carboxyvinyltransferase, gene murA (EC55989_3607), UniProt B7LHP8, EC 2.5.1.7
  phosphoenolpyruvate + UDP-N-acetyl-alpha-D-glucosamine = UDP-N-acetyl-3-O-(1-carboxyvinyl)-alpha-D-glucosamine + phosphate [RHEA:18681]
  Location: Cytoplasm
  Evidence for the pathway: by sequence model
Member: UDP-N-acetylmuramate--L-alanine ligase, gene murC (EC55989_0087), UniProt B7LFW1, EC 6.3.2.8
  UDP-N-acetyl-alpha-D-muramate + L-alanine + ATP = UDP-N-acetyl-alpha-D-muramoyl-L-alanine + ADP + phosphate + H(+) [RHEA:23372]
  Location: Cytoplasm
  Function: Cell wall formation.
  Evidence for the pathway: by sequence model
Member: UDP-N-acetylglucosamine--N-acetylmuramyl-(pentapeptide) pyrophosphoryl-undecaprenol N-acetylglucosamine transferase, gene murG (EC55989_0086), UniProt B7LFW0, EC 2.4.1.227
  di-trans,octa-cis-undecaprenyl diphospho-N-acetyl-alpha-D-muramoyl-L-alanyl-D-glutamyl-meso-2,6-diaminopimeloyl-D-alanyl-D-alanine + UDP-N-acetyl-alpha-D-glucosamine = di-trans,octa-cis-undecaprenyl diphospho-[N-acetyl-alpha-D-glucosaminyl-(1->4)]-N-acetyl-alpha-D-muramoyl-L-alanyl-D-glutamyl-meso-2,6-diaminopimeloyl-D-alanyl-D-alanine + UDP + H(+) [RHEA:31227]
  Location: Cell inner membrane; Peripheral membrane protein; Cytoplasmic side
  Evidence for the pathway: by sequence model
Member: Glutamate racemase, gene murI (EC55989_4452), UniProt B7LA65, EC 5.1.1.3
  L-glutamate = D-glutamate [RHEA:12813]
  Function: Provides the (R)-glutamate required for cell wall biosynthesis.
  Evidence for the pathway: by sequence model

Pathway: peptidoglycan biosynthesis (cell wall biogenesis) in Escherichia coli (strain 55989 / EAEC).
